# neoxanthin isomerase (3-hydroxy-3-methylglutaryl-CoA transporter, ?, UniProt Z0Z000)

Organism: not recorded

## Function
3-hydroxy-3-methylglutaryl-CoA transporter is a predicted transporter localized to the mitochondria inner membrane that is theorized to import 3-hydroxy-3-methylglutaryl-CoA into the mitochondrial matrix from the cytosol.

## Reactions catalysed
Neoxanthin => 9'-cis-neoxanthin